Causal activity model. Organism: Saccharomyces cerevisiae S288C.

Other statements:
- MAL11 (located in membrane) [sequence alignment: PMID 8594329]

Gene products: MAL11

Model: enabled by MAL11 Scer